# Osteoporosis-pseudoglioma syndrome
KEGG disease H00451
Category: Congenital malformation

Osteoporosis-pseudoglioma syndrome (OPPG) is inherited as an autosomal recessive condition and is characterized by severe congenital osteoporosis with blindness. Mutations in LRP5 cause OPPG.

Genes
  LRP5 (LDL receptor related protein 5)

Pathways
  mTOR signaling pathway (hsa04150)
  Wnt signaling pathway (hsa04310)
  Parathyroid hormone synthesis, secretion and action (hsa04928)

Networks
  WNT signaling (nt06505)

Classification
  Human diseases in ICD-11 classification > 20 Developmental anomalies > Multiple developmental anomalies or syndromes > LD24  Syndromes with skeletal anomalies as a major feature
  Pathway-based classification of diseases > Signal transduction > nt06505  WNT signaling

Cross-references
  ICD-11: LD24.KY
  MeSH: C536063
  OMIM: 259770

References
  Ai M et al. Clinical and molecular findings in osteoporosis-pseudoglioma syndrome. Am J Hum Genet 77:741-53 (2005) doi:10.1086/497706
  Levasseur R et al. LRP5 mutations in osteoporosis-pseudoglioma syndrome and high-bone-mass disorders. Joint Bone Spine 72:207-14 (2005) doi:10.1016/j.jbspin.2004.10.008
